A compound

Properties
  Formula: C15H14N2O6S2. 2Na
  Exact mass: 428.0089
  Mol weight: 428.40

This compound is Ticarcillin disodium.
KEGG compound C14021
Also called: Aerugipen

Comment
  Same as: D02241

Cross-references
  CAS: 4697-14-7
  PubChem: 854262
  ChEBI: 35017
  NIKKAJI: J8.765C
